Operon: frvABXR
Species: Escherichia coli K-12 MG1655
Database: RegulonDB 14.5
Location: 4088107-4092823, reverse strand
Promoter sequences: the transcription start is the capital letter

Genes in order:
1. frvA (b3900): putative PTS enzyme IIA component FrvA
2. frvB (b3899): putative PTS enzyme IIBC component FrvB
3. frvX (b3898): peptidase M42 family protein FrvX
4. frvR (b3897): putative DNA-binding transcriptional regulator FrvR

Transcription units:
- frvA, frvB, frvX, frvR. Weak evidence.
